# protease IV probable endoproteinase Arg-C precursor; Pvds-regulated endoprotease, lysyl class; protease IV (piv, PA4175); also called prpL; piv

Organism: Pseudomonas aeruginosa PAO1
Location: Extracellular
General function: lysine catabolic process, protein secretion by the type II secretion system, protein transport by the Sec complex, proteolysis
Specific function: catalytic activity, serine-type peptidase activity

## Reactions
a protein + H2O => a peptide

## Gene Ontology
Component: extracellular space
Function: catalytic activity; serine-type peptidase activity
Process: lysine catabolic process; protein secretion by the type II secretion system; protein transport by the Sec complex; proteolysis